Pathway figure: Thiamine biosynthesis can be used to dissect metabolic integration
Paper: Thiamine biosynthesis can be used to dissect metabolic integration. Mark J. Koenigsknecht, et al. Trends Microbiol. ;18(6):240-247. PMC2906612, F1

Caption: (a) Schematic representation of the purine-thiamine biosynthetic pathways in S. enterica. Relevant gene products are noted above the step they catalyze. Not all steps are shown. (b) Schematic representation of the mechanisms for PRA formation that are distinct from PurF. (i) The non-enzymatic breakdown of PR-anthranilate to anthranilate and R5P allows for the non-enzymatic formation of PRA []. (ii) High levels of R5P generated when ribose is the sole carbon source allows for non-enzymatic formation of PRA []. (iii) R5P can be diverted for non-enzymatic PRA formation when PrsA activity is reduced []. (iv) TrpD (bifunctional glutamine amidotransferase/anthranilate phosphoribosyltransferase) is necessary and sufficient for PRA formation in the absence of YjgF []. (v) The contribution of R5P from the OPP pathway allows weak non-enzymatic formation of PRA []. Abbreviations: AIR, aminoimidazole ribotide; Cys, cysteine; DXP, 1-deoxyxylulose-5-phosphate; Gln, glutamine; HMP-PP, 4-amino-5-hydroxymethyl-2-methylpyrimidine-pyrophosphate; OPP, oxidative pentose phosphate pathway; PRA, phosphoribosylamine; PRPP, phosphoribosylpyrophosphate; R5P, ribose-5-phosphate THZ-P, thiazole phosphate; TrpD, bifunctional glutamine amidotransferase/anthranilate phosphoribosyltransferase; Tyr, tyrosine.
